A drug

Properties:
Formula: C22H22N10O12S2. 2Na
Exact mass: 728.0655
Mol weight: 728.58

Efficacy:
Antibacterial, Cell wall biosynthesis inhibitor

Targets:
penicillin binding protein

Class:
Antibacterial
DG01710  beta-Lactam antibiotic
DG01454  Monobactam
DG01804  Oxyimino beta-lactam

Name of this drug: Pirazmonam sodium (USAN)
KEGG drug D05492

Classification:
Drug groups > Antibacterial > DG01710  beta-Lactam antibiotic > DG01454  Monobactam
Drug groups > Antibacterial > DG01804  Oxyimino beta-lactam
Antimicrobials > Antibacterials > Cell wall biosynthesis inhibitor, beta-lactam > Monobactam

Comment:
beta-Lactam, monobactam

Cross-references:
CAS: 104393-00-2
PubChem: 47207161
LigandBox: D05492
